Mechanism of Butyrate Stimulation of Triglyceride Storage and Adipokine Expression during Adipogenic Differentiation of Porcine Stromovascular Cells
Mechanism of Butyrate Stimulation of Triglyceride Storage and Adipokine Expression during Adipogenic Differentiation of Porcine Stromovascular Cells. Hui Yan, et al. PLoS One. 2015;10(12):e0145940. PMC4694642, F14

Lines with arrowhead represent upregulation of activity, protein content, and/or expression. Lines without arrowhead denote inhibition. Butyrate supplementation leads to induction of adipogenesis, which results in increased adiponectin secretion. Adiponectin activates the AKT pathway, thereby increasing insulin sensitivity. Adiponectin also leads to activation of AMPK. Butyrate increases intracellular triglyceride accumulation through inhibition of lipolysis and enhancement of triglyceride synthesis. Butyrate also inhibits peroxisomal fatty acid oxidation, leading to accumulation of LCFAs, which may also account for feedback inhibition of de novo fatty acid synthesis through increased ACC phosphorylation.

Candidate Mus musculus genes, from OCR of the figure and alias matching: Fas, Ffar3, fa
